potassium chromate(VI) (part 5 of 10)
Homo sapiens, Comparative Toxicogenomics Database, MeSH C027373

- [potassium chromate(VI) co-treated with epigallocatechin gallate] results in decreased expression of HEMK1 mRNA (PMID 22079256)
- [potassium chromate(VI) co-treated with epigallocatechin gallate] results in decreased expression of HERC1 mRNA (PMID 22079256)
- [potassium chromate(VI) co-treated with epigallocatechin gallate] results in decreased expression of HERC4 mRNA (PMID 22079256)
- [potassium chromate(VI) co-treated with epigallocatechin gallate] results in decreased expression of HERC6 mRNA (PMID 22079256)
- [potassium chromate(VI) co-treated with epigallocatechin gallate] results in decreased expression of HERPUD2 mRNA (PMID 22079256)
- [potassium chromate(VI) co-treated with epigallocatechin gallate] results in increased expression of HES1 mRNA (PMID 22079256)
- [potassium chromate(VI) co-treated with epigallocatechin gallate] results in increased expression of HEXIM1 mRNA (PMID 22079256)
- [potassium chromate(VI) co-treated with epigallocatechin gallate] results in decreased expression of HGSNAT mRNA (PMID 22079256)
- [potassium chromate(VI) co-treated with epigallocatechin gallate] results in increased expression of HHEX mRNA (PMID 22079256)
- [potassium chromate(VI) co-treated with epigallocatechin gallate] results in decreased expression of HIBCH mRNA (PMID 22079256)
- Ascorbic Acid inhibits the reaction [potassium chromate(VI) results in increased stability of HIF1A protein] (PMID 17382205)
- [potassium chromate(VI) co-treated with nickel sulfate] results in increased expression of HIF1A protein (PMID 17382205)
- potassium chromate(VI) results in increased expression of and affects the localization of HIF1A protein (PMID 17382205)
- [potassium chromate(VI) co-treated with epigallocatechin gallate] results in decreased expression of HIF1AN mRNA (PMID 22079256)
- [potassium chromate(VI) co-treated with epigallocatechin gallate] results in decreased expression of HIKESHI mRNA (PMID 22079256)
- [potassium chromate(VI) co-treated with epigallocatechin gallate] results in decreased expression of HIP1 mRNA (PMID 22079256)
- [potassium chromate(VI) co-treated with epigallocatechin gallate] results in decreased expression of HIVEP1 mRNA (PMID 22079256)
- [potassium chromate(VI) co-treated with epigallocatechin gallate] results in decreased expression of HIVEP2 mRNA (PMID 22079256)
- [potassium chromate(VI) co-treated with epigallocatechin gallate] results in increased expression of HK2 mRNA (PMID 22079256)
- [potassium chromate(VI) co-treated with epigallocatechin gallate] results in decreased expression of HLCS mRNA (PMID 22079256)
- [potassium chromate(VI) co-treated with epigallocatechin gallate] results in decreased expression of HLTF mRNA (PMID 22079256)
- [potassium chromate(VI) co-treated with epigallocatechin gallate] results in increased expression of HMGA1 mRNA (PMID 22079256)
- [potassium chromate(VI) co-treated with epigallocatechin gallate] results in increased expression of HMGB1 mRNA (PMID 22079256)
- [potassium chromate(VI) co-treated with epigallocatechin gallate] results in decreased expression of HMGCS1 mRNA (PMID 22079256)
- [potassium chromate(VI) co-treated with epigallocatechin gallate] results in decreased expression of HMGN3 mRNA (PMID 22079256)
- [potassium chromate(VI) co-treated with epigallocatechin gallate] results in decreased expression of HMMR mRNA (PMID 22079256)
- [potassium chromate(VI) co-treated with epigallocatechin gallate] results in decreased expression of HMOX2 mRNA (PMID 22079256)
- [potassium chromate(VI) co-treated with epigallocatechin gallate] results in increased expression of HMX3 mRNA (PMID 22079256)
- [potassium chromate(VI) co-treated with epigallocatechin gallate] results in increased expression of HNRNPH1 mRNA (PMID 22079256)
- [potassium chromate(VI) co-treated with epigallocatechin gallate] results in decreased expression of HOMER1 mRNA (PMID 22079256)
- [potassium chromate(VI) co-treated with epigallocatechin gallate] results in increased expression of HOXB9 mRNA (PMID 22079256)
- [potassium chromate(VI) co-treated with epigallocatechin gallate] results in decreased expression of HPF1 mRNA (PMID 22079256)
- [potassium chromate(VI) co-treated with epigallocatechin gallate] results in decreased expression of HPS3 mRNA (PMID 22079256)
- [potassium chromate(VI) co-treated with epigallocatechin gallate] results in decreased expression of HPS5 mRNA (PMID 22079256)
- [potassium chromate(VI) co-treated with epigallocatechin gallate] results in decreased expression of HSD17B7P2 mRNA (PMID 22079256)
- [potassium chromate(VI) co-treated with epigallocatechin gallate] results in decreased expression of HSDL2 mRNA (PMID 22079256)
- [potassium chromate(VI) co-treated with epigallocatechin gallate] results in decreased expression of HSPA4L mRNA (PMID 22079256)
- [potassium chromate(VI) co-treated with epigallocatechin gallate] results in decreased expression of HTATIP2 mRNA (PMID 22079256)
- [potassium chromate(VI) co-treated with epigallocatechin gallate] results in decreased expression of HTR1D mRNA (PMID 22079256)
- [potassium chromate(VI) co-treated with epigallocatechin gallate] results in decreased expression of HTRA2 mRNA (PMID 22079256)
- [potassium chromate(VI) co-treated with epigallocatechin gallate] results in decreased expression of HYLS1 mRNA (PMID 22079256)
- [potassium chromate(VI) co-treated with epigallocatechin gallate] results in decreased expression of IBTK mRNA (PMID 22079256)
- [potassium chromate(VI) co-treated with epigallocatechin gallate] results in decreased expression of ICOSLG mRNA (PMID 22079256)
- [potassium chromate(VI) co-treated with epigallocatechin gallate] results in decreased expression of IDE mRNA (PMID 22079256)
- [potassium chromate(VI) co-treated with epigallocatechin gallate] results in increased expression of IDI2-AS1 mRNA (PMID 22079256)
- [potassium chromate(VI) co-treated with epigallocatechin gallate] results in increased expression of IER2 mRNA (PMID 22079256)
- [potassium chromate(VI) co-treated with epigallocatechin gallate] results in decreased expression of IFIH1 mRNA (PMID 22079256)
- [potassium chromate(VI) co-treated with epigallocatechin gallate] results in decreased expression of IFIT1 mRNA (PMID 22079256)
- [potassium chromate(VI) co-treated with epigallocatechin gallate] results in decreased expression of IFIT3 mRNA (PMID 22079256)
- [potassium chromate(VI) co-treated with epigallocatechin gallate] results in decreased expression of IFIT5 mRNA (PMID 22079256)
- [potassium chromate(VI) co-treated with epigallocatechin gallate] results in increased expression of IFNLR1 mRNA (PMID 22079256)
- [potassium chromate(VI) co-treated with epigallocatechin gallate] results in decreased expression of IFT46 mRNA (PMID 22079256)
- [potassium chromate(VI) co-treated with epigallocatechin gallate] results in decreased expression of IFT70B mRNA (PMID 22079256)
- [potassium chromate(VI) co-treated with epigallocatechin gallate] results in decreased expression of IFT74 mRNA (PMID 22079256)
- [potassium chromate(VI) co-treated with epigallocatechin gallate] results in decreased expression of IFT80 mRNA (PMID 22079256)
- [potassium chromate(VI) co-treated with epigallocatechin gallate] results in decreased expression of IFT81 mRNA (PMID 22079256)
- [potassium chromate(VI) co-treated with epigallocatechin gallate] results in decreased expression of IFT88 mRNA (PMID 22079256)
- [potassium chromate(VI) co-treated with epigallocatechin gallate] results in decreased expression of IGF1R mRNA (PMID 22079256)
- [potassium chromate(VI) co-treated with epigallocatechin gallate] results in decreased expression of IGF2BP3 mRNA (PMID 22079256)
- [potassium chromate(VI) co-treated with epigallocatechin gallate] results in decreased expression of IKBKB mRNA (PMID 22079256)
- [potassium chromate(VI) co-treated with epigallocatechin gallate] results in decreased expression of IKBKG mRNA (PMID 22079256)
- [potassium chromate(VI) co-treated with epigallocatechin gallate] results in decreased expression of IKZF2 mRNA (PMID 22079256)
- [potassium chromate(VI) co-treated with epigallocatechin gallate] results in decreased expression of IL10RB mRNA (PMID 22079256)
- [potassium chromate(VI) co-treated with epigallocatechin gallate] results in increased expression of IL11 mRNA (PMID 22079256)
- [potassium chromate(VI) co-treated with epigallocatechin gallate] results in decreased expression of IL1A mRNA (PMID 22079256)
- [potassium chromate(VI) co-treated with epigallocatechin gallate] results in decreased expression of IL1R1 mRNA (PMID 22079256)
- [potassium chromate(VI) co-treated with epigallocatechin gallate] results in increased expression of IL27RA mRNA (PMID 22079256)
- [potassium chromate(VI) co-treated with epigallocatechin gallate] results in decreased expression of IL6 mRNA (PMID 22079256)
- [potassium chromate(VI) co-treated with epigallocatechin gallate] results in decreased expression of IL7 mRNA (PMID 22079256)
- [potassium chromate(VI) co-treated with epigallocatechin gallate] results in decreased expression of IL7R mRNA (PMID 22079256)
- [potassium chromate(VI) co-treated with epigallocatechin gallate] results in decreased expression of IMMP1L mRNA (PMID 22079256)
- [potassium chromate(VI) co-treated with epigallocatechin gallate] results in increased expression of IMPG2 mRNA (PMID 22079256)
- [potassium chromate(VI) co-treated with epigallocatechin gallate] results in decreased expression of INPP5A mRNA (PMID 22079256)
- [potassium chromate(VI) co-treated with epigallocatechin gallate] results in decreased expression of INSIG1 mRNA (PMID 22079256)
- [potassium chromate(VI) co-treated with epigallocatechin gallate] results in decreased expression of INTS10 mRNA (PMID 22079256)
- [potassium chromate(VI) co-treated with epigallocatechin gallate] results in decreased expression of INTS8 mRNA (PMID 22079256)
- [potassium chromate(VI) co-treated with epigallocatechin gallate] results in decreased expression of INTS9 mRNA (PMID 22079256)
- [potassium chromate(VI) co-treated with epigallocatechin gallate] results in decreased expression of INTU mRNA (PMID 22079256)
- [potassium chromate(VI) co-treated with epigallocatechin gallate] results in decreased expression of INVS mRNA (PMID 22079256)
- [potassium chromate(VI) co-treated with epigallocatechin gallate] results in increased expression of IP6K2 mRNA (PMID 22079256)
- [potassium chromate(VI) co-treated with epigallocatechin gallate] results in decreased expression of IPO11 mRNA (PMID 22079256)
- [potassium chromate(VI) co-treated with epigallocatechin gallate] results in decreased expression of IRAK1BP1 mRNA (PMID 22079256)
- [potassium chromate(VI) co-treated with epigallocatechin gallate] results in decreased expression of IRAK3 mRNA (PMID 22079256)
- [potassium chromate(VI) co-treated with epigallocatechin gallate] results in decreased expression of IREB2 mRNA (PMID 22079256)
- [potassium chromate(VI) co-treated with epigallocatechin gallate] results in decreased expression of IRF2 mRNA (PMID 22079256)
- [potassium chromate(VI) co-treated with epigallocatechin gallate] results in increased expression of IRS2 mRNA (PMID 22079256)
- [potassium chromate(VI) co-treated with epigallocatechin gallate] results in decreased expression of ISCA2 mRNA (PMID 22079256)
- [potassium chromate(VI) co-treated with epigallocatechin gallate] results in increased expression of ISL2 mRNA (PMID 22079256)
- [potassium chromate(VI) co-treated with epigallocatechin gallate] results in decreased expression of ITCH mRNA (PMID 22079256)
- [potassium chromate(VI) co-treated with epigallocatechin gallate] results in decreased expression of ITGA4 mRNA (PMID 22079256)
- [potassium chromate(VI) co-treated with epigallocatechin gallate] results in decreased expression of ITGA6 mRNA (PMID 22079256)
- [potassium chromate(VI) co-treated with epigallocatechin gallate] results in increased expression of ITGB1BP2 mRNA (PMID 22079256)
- [potassium chromate(VI) co-treated with epigallocatechin gallate] results in decreased expression of ITGB3BP mRNA (PMID 22079256)
- [potassium chromate(VI) co-treated with epigallocatechin gallate] results in decreased expression of ITPR2 mRNA (PMID 22079256)
- [potassium chromate(VI) co-treated with epigallocatechin gallate] results in increased expression of ITPRIP mRNA (PMID 22079256)
- [potassium chromate(VI) co-treated with epigallocatechin gallate] results in decreased expression of ITSN1 mRNA (PMID 22079256)
- [potassium chromate(VI) co-treated with epigallocatechin gallate] results in decreased expression of IWS1 mRNA (PMID 22079256)
- [potassium chromate(VI) co-treated with epigallocatechin gallate] results in decreased expression of JAK2 mRNA (PMID 22079256)
- [potassium chromate(VI) co-treated with epigallocatechin gallate] results in decreased expression of JARID2 mRNA (PMID 22079256)
- [potassium chromate(VI) co-treated with epigallocatechin gallate] results in decreased expression of KANK1 mRNA (PMID 22079256)
- [potassium chromate(VI) co-treated with epigallocatechin gallate] results in increased expression of KANSL2 mRNA (PMID 22079256)
- [potassium chromate(VI) co-treated with epigallocatechin gallate] results in decreased expression of KAT14 mRNA (PMID 22079256)
- [potassium chromate(VI) co-treated with epigallocatechin gallate] results in decreased expression of KAT2B mRNA (PMID 22079256)
- [potassium chromate(VI) co-treated with epigallocatechin gallate] results in decreased expression of KAT5 mRNA (PMID 22079256)
- [potassium chromate(VI) co-treated with epigallocatechin gallate] results in decreased expression of KAT6B mRNA (PMID 22079256)
- [potassium chromate(VI) co-treated with epigallocatechin gallate] results in decreased expression of KATNAL1 mRNA (PMID 22079256)
- [potassium chromate(VI) co-treated with epigallocatechin gallate] results in decreased expression of KATNBL1 mRNA (PMID 22079256)
- [potassium chromate(VI) co-treated with epigallocatechin gallate] results in decreased expression of KATNIP mRNA (PMID 22079256)
- [potassium chromate(VI) co-treated with epigallocatechin gallate] results in decreased expression of KAZN mRNA (PMID 22079256)
- [potassium chromate(VI) co-treated with epigallocatechin gallate] results in increased expression of KBTBD2 mRNA (PMID 22079256)
- [potassium chromate(VI) co-treated with epigallocatechin gallate] results in decreased expression of KCNMB4 mRNA (PMID 22079256)
- [potassium chromate(VI) co-treated with epigallocatechin gallate] results in increased expression of KCTD10 mRNA (PMID 22079256)
- [potassium chromate(VI) co-treated with epigallocatechin gallate] results in decreased expression of KCTD16 mRNA (PMID 22079256)
- [potassium chromate(VI) co-treated with epigallocatechin gallate] results in decreased expression of KDELR3 mRNA (PMID 22079256)
- [potassium chromate(VI) co-treated with epigallocatechin gallate] results in decreased expression of KDM4C mRNA (PMID 22079256)
- [potassium chromate(VI) co-treated with epigallocatechin gallate] results in increased expression of KHDC4 mRNA (PMID 22079256)
- [potassium chromate(VI) co-treated with epigallocatechin gallate] results in decreased expression of KHK mRNA (PMID 22079256)
- [potassium chromate(VI) co-treated with epigallocatechin gallate] results in decreased expression of KIAA0586 mRNA (PMID 22079256)
- [potassium chromate(VI) co-treated with epigallocatechin gallate] results in decreased expression of KIAA1328 mRNA (PMID 22079256)
- [potassium chromate(VI) co-treated with epigallocatechin gallate] results in decreased expression of KIF13A mRNA (PMID 22079256)
- [potassium chromate(VI) co-treated with epigallocatechin gallate] results in decreased expression of KIF14 mRNA (PMID 22079256)
- [potassium chromate(VI) co-treated with epigallocatechin gallate] results in decreased expression of KIF15 mRNA (PMID 22079256)
- [potassium chromate(VI) co-treated with epigallocatechin gallate] results in decreased expression of KIF16B mRNA (PMID 22079256)
- [potassium chromate(VI) co-treated with epigallocatechin gallate] results in decreased expression of KIF18A mRNA (PMID 22079256)
- [potassium chromate(VI) co-treated with epigallocatechin gallate] results in decreased expression of KIF20B mRNA (PMID 22079256)
- [potassium chromate(VI) co-treated with epigallocatechin gallate] results in decreased expression of KIF4A mRNA (PMID 22079256)
- [potassium chromate(VI) co-treated with epigallocatechin gallate] results in decreased expression of KIFAP3 mRNA (PMID 22079256)
- [potassium chromate(VI) co-treated with epigallocatechin gallate] results in decreased expression of KIT mRNA (PMID 22079256)
- [potassium chromate(VI) co-treated with epigallocatechin gallate] results in increased expression of KLF10 mRNA (PMID 22079256)
- [potassium chromate(VI) co-treated with epigallocatechin gallate] results in increased expression of KLF4 mRNA (PMID 22079256)
- [potassium chromate(VI) co-treated with epigallocatechin gallate] results in decreased expression of KLF7 mRNA (PMID 22079256)
- [potassium chromate(VI) co-treated with epigallocatechin gallate] results in decreased expression of KLHDC2 mRNA (PMID 22079256)
- [potassium chromate(VI) co-treated with epigallocatechin gallate] results in decreased expression of KLHDC3 mRNA (PMID 22079256)
- [potassium chromate(VI) co-treated with epigallocatechin gallate] results in decreased expression of KLHL12 mRNA (PMID 22079256)
- [potassium chromate(VI) co-treated with epigallocatechin gallate] results in increased expression of KLHL15 mRNA (PMID 22079256)
- [potassium chromate(VI) co-treated with epigallocatechin gallate] results in increased expression of KLHL18 mRNA (PMID 22079256)
- [potassium chromate(VI) co-treated with epigallocatechin gallate] results in decreased expression of KLHL20 mRNA (PMID 22079256)
- [potassium chromate(VI) co-treated with epigallocatechin gallate] results in increased expression of KLHL21 mRNA (PMID 22079256)
- [potassium chromate(VI) co-treated with epigallocatechin gallate] results in increased expression of KLHL26 mRNA (PMID 22079256)
- [potassium chromate(VI) co-treated with epigallocatechin gallate] results in decreased expression of KLHL9 mRNA (PMID 22079256)
- [potassium chromate(VI) co-treated with epigallocatechin gallate] results in increased expression of KLRA1 mRNA (PMID 22079256)
- [potassium chromate(VI) co-treated with epigallocatechin gallate] results in decreased expression of KMT2C mRNA (PMID 22079256)
- [potassium chromate(VI) co-treated with epigallocatechin gallate] results in decreased expression of KNSTRN mRNA (PMID 22079256)
- [potassium chromate(VI) co-treated with epigallocatechin gallate] results in decreased expression of KNTC1 mRNA (PMID 22079256)
- [potassium chromate(VI) co-treated with epigallocatechin gallate] results in decreased expression of KRIT1 mRNA (PMID 22079256)
- [potassium chromate(VI) co-treated with epigallocatechin gallate] results in decreased expression of L3MBTL3 mRNA (PMID 22079256)
- [potassium chromate(VI) co-treated with epigallocatechin gallate] results in decreased expression of LACTB mRNA (PMID 22079256)
- [potassium chromate(VI) co-treated with epigallocatechin gallate] results in decreased expression of LACTB2 mRNA (PMID 22079256)
- [potassium chromate(VI) co-treated with epigallocatechin gallate] results in decreased expression of LAMTOR2 mRNA (PMID 22079256)
- [potassium chromate(VI) co-treated with epigallocatechin gallate] results in increased expression of LATS2 mRNA (PMID 22079256)
- [potassium chromate(VI) co-treated with epigallocatechin gallate] results in decreased expression of LDAH mRNA (PMID 22079256)
- [potassium chromate(VI) co-treated with epigallocatechin gallate] results in decreased expression of LDLR mRNA (PMID 22079256)
- [potassium chromate(VI) co-treated with epigallocatechin gallate] results in decreased expression of LDLRAD3 mRNA (PMID 22079256)
- [potassium chromate(VI) co-treated with epigallocatechin gallate] results in increased expression of LEAP2 mRNA (PMID 22079256)
- [potassium chromate(VI) co-treated with epigallocatechin gallate] results in increased expression of LENG8 mRNA (PMID 22079256)
- [potassium chromate(VI) co-treated with epigallocatechin gallate] results in increased expression of LGALS3BP mRNA (PMID 22079256)
- [potassium chromate(VI) co-treated with epigallocatechin gallate] results in decreased expression of LGR4 mRNA (PMID 22079256)
- [potassium chromate(VI) co-treated with epigallocatechin gallate] results in decreased expression of LHFPL6 mRNA (PMID 22079256)
- [potassium chromate(VI) co-treated with epigallocatechin gallate] results in decreased expression of LIG3 mRNA (PMID 22079256)
- [potassium chromate(VI) co-treated with epigallocatechin gallate] results in decreased expression of LIMD1 mRNA (PMID 22079256)
- [potassium chromate(VI) co-treated with epigallocatechin gallate] results in decreased expression of LIN9 mRNA (PMID 22079256)
- [potassium chromate(VI) co-treated with epigallocatechin gallate] results in increased expression of LINC00324 mRNA (PMID 22079256)
- [potassium chromate(VI) co-treated with epigallocatechin gallate] results in increased expression of LINC02210 mRNA (PMID 22079256)
- [potassium chromate(VI) co-treated with epigallocatechin gallate] results in decreased expression of LMAN2L mRNA (PMID 22079256)
- [potassium chromate(VI) co-treated with epigallocatechin gallate] results in decreased expression of LMBR1 mRNA (PMID 22079256)
- [potassium chromate(VI) co-treated with epigallocatechin gallate] results in decreased expression of LMBRD1 mRNA (PMID 22079256)
- [potassium chromate(VI) co-treated with epigallocatechin gallate] results in decreased expression of LMNB1 mRNA (PMID 22079256)
- [potassium chromate(VI) co-treated with epigallocatechin gallate] results in decreased expression of LNPEP mRNA (PMID 22079256)
- [potassium chromate(VI) co-treated with epigallocatechin gallate] results in increased expression of LOX mRNA (PMID 22079256)
- [potassium chromate(VI) co-treated with epigallocatechin gallate] results in decreased expression of LPAR4 mRNA (PMID 22079256)
- [potassium chromate(VI) co-treated with epigallocatechin gallate] results in decreased expression of LPCAT4 mRNA (PMID 22079256)
- [potassium chromate(VI) co-treated with epigallocatechin gallate] results in decreased expression of LRBA mRNA (PMID 22079256)
- [potassium chromate(VI) co-treated with epigallocatechin gallate] results in decreased expression of LRCH1 mRNA (PMID 22079256)
- [potassium chromate(VI) co-treated with epigallocatechin gallate] results in decreased expression of LRCH3 mRNA (PMID 22079256)
- [potassium chromate(VI) co-treated with epigallocatechin gallate] results in decreased expression of LRP11 mRNA (PMID 22079256)
- [potassium chromate(VI) co-treated with epigallocatechin gallate] results in decreased expression of LRR1 mRNA (PMID 22079256)
- [potassium chromate(VI) co-treated with epigallocatechin gallate] results in decreased expression of LRRC28 mRNA (PMID 22079256)
- [potassium chromate(VI) co-treated with epigallocatechin gallate] results in decreased expression of LRRC40 mRNA (PMID 22079256)
- [potassium chromate(VI) co-treated with epigallocatechin gallate] results in decreased expression of LRRC49 mRNA (PMID 22079256)
- [potassium chromate(VI) co-treated with epigallocatechin gallate] results in decreased expression of LRRC61 mRNA (PMID 22079256)
- [potassium chromate(VI) co-treated with epigallocatechin gallate] results in decreased expression of LRRC7 mRNA (PMID 22079256)
- [potassium chromate(VI) co-treated with epigallocatechin gallate] results in increased expression of LRRC8A mRNA (PMID 22079256)
- [potassium chromate(VI) co-treated with epigallocatechin gallate] results in decreased expression of LRRC8D mRNA (PMID 22079256)
- [potassium chromate(VI) co-treated with epigallocatechin gallate] results in decreased expression of LRRCC1 mRNA (PMID 22079256)
- [potassium chromate(VI) co-treated with epigallocatechin gallate] results in increased expression of LRRFIP1 mRNA (PMID 22079256)
- [potassium chromate(VI) co-treated with epigallocatechin gallate] results in decreased expression of LRSAM1 mRNA (PMID 22079256)
- [potassium chromate(VI) co-treated with epigallocatechin gallate] results in decreased expression of LSM10 mRNA (PMID 22079256)
- [potassium chromate(VI) co-treated with epigallocatechin gallate] results in decreased expression of LSM6 mRNA (PMID 22079256)
- [potassium chromate(VI) co-treated with epigallocatechin gallate] results in increased expression of LSMEM1 mRNA (PMID 22079256)
- [potassium chromate(VI) co-treated with epigallocatechin gallate] results in increased expression of LSR mRNA (PMID 22079256)
- [potassium chromate(VI) co-treated with epigallocatechin gallate] results in decreased expression of LXN mRNA (PMID 22079256)
- [potassium chromate(VI) co-treated with epigallocatechin gallate] results in decreased expression of LYPD6 mRNA (PMID 22079256)
- [potassium chromate(VI) co-treated with epigallocatechin gallate] results in decreased expression of LYST mRNA (PMID 22079256)
- [potassium chromate(VI) co-treated with epigallocatechin gallate] results in decreased expression of LZTR1 mRNA (PMID 22079256)
- [potassium chromate(VI) co-treated with epigallocatechin gallate] results in decreased expression of M1AP mRNA (PMID 22079256)
- [potassium chromate(VI) co-treated with epigallocatechin gallate] results in decreased expression of MACF1 mRNA (PMID 22079256)
- [potassium chromate(VI) co-treated with epigallocatechin gallate] results in decreased expression of MACROH2A2 mRNA (PMID 22079256)
- [potassium chromate(VI) co-treated with epigallocatechin gallate] results in increased expression of MAFF mRNA (PMID 22079256)
- [potassium chromate(VI) co-treated with epigallocatechin gallate] results in increased expression of MAFG mRNA (PMID 22079256)
- [potassium chromate(VI) co-treated with epigallocatechin gallate] results in decreased expression of MAGI1 mRNA (PMID 22079256)
- [potassium chromate(VI) co-treated with epigallocatechin gallate] results in decreased expression of MAL2 mRNA (PMID 22079256)
- [potassium chromate(VI) co-treated with epigallocatechin gallate] results in decreased expression of MALT1 mRNA (PMID 22079256)
- [potassium chromate(VI) co-treated with epigallocatechin gallate] results in decreased expression of MAML2 mRNA (PMID 22079256)
- [potassium chromate(VI) co-treated with epigallocatechin gallate] results in increased expression of MAN2A2 mRNA (PMID 22079256)
- [potassium chromate(VI) co-treated with epigallocatechin gallate] results in decreased expression of MANEA mRNA (PMID 22079256)
- [potassium chromate(VI) co-treated with epigallocatechin gallate] results in increased expression of MAP1LC3B mRNA (PMID 22079256)
- [potassium chromate(VI) co-treated with epigallocatechin gallate] results in decreased expression of MAP2K6 mRNA (PMID 22079256)
- MAP2K7 protein mutant form inhibits the reaction [potassium chromate(VI) results in increased phosphorylation of MAPK8 protein] (PMID 10910949)
- [potassium chromate(VI) co-treated with epigallocatechin gallate] results in decreased expression of MAP3K1 mRNA (PMID 22079256)
- [potassium chromate(VI) co-treated with epigallocatechin gallate] results in decreased expression of MAP3K8 mRNA (PMID 22079256)
- [potassium chromate(VI) co-treated with epigallocatechin gallate] results in decreased expression of MAP4K3 mRNA (PMID 22079256)
- 2-(2-amino-3-methoxyphenyl)-4H-1-benzopyran-4-one inhibits the reaction [potassium chromate(VI) results in increased phosphorylation of MAPK1 protein] (PMID 10910949)
- Mannitol promotes the reaction [potassium chromate(VI) results in increased phosphorylation of MAPK1 protein] (PMID 10910949)
